Gamabufogenin
KEGG compound C16962
Also called: Gamabufotalin; (3beta,5beta,11alpha)-3,11,14-Trihydroxybufa-20,22-dienolide

[Properties]
  Formula: C24H34O5
  Exact mass: 402.2406
  Mol weight: 402.5238

[Classification]
  Compounds with biological roles > Steroids > 24-Carbon atoms > Bufanolide derivatives
  Lipids > ST  Sterol lipids > ST01 Sterols > ST0113 Bufanolides and derivatives

[Cross-references]
  CAS: 465-11-2
  PubChem: 96023448
  ChEBI: 80826
  LIPIDMAPS: LMST01130026
  NIKKAJI: J12.056A
